Text mining of the figure suggests these Homo sapiens genes: AOC3, ASS1

Caption: Summary of the pathogenic mechanisms of SSAO/VAP-1 in exacerbating the progress of cerebral amyloid angiopathy (CAA)-AD. Through the generation of toxic metabolites from SSAO activity (ammonia, methylgioxal, formaldehyde, and H2O2), SSAO/VAP-1 induces the vascular degeneration on both endothelial and smooth muscle cells through several mechanisms: (i) oxidative stress, (ii) induction of apoptosis through the mitochondrial pathway, (iii) induction of the expression of pro-inflammatory molecules (selectins, VCAM, ICAM…), (iv) induction of protein and lipid crosslinking, and (v) increase in Aβ aggregation. The resulting vascular degeneration, together with the protein and lipid crosslinkage and the Aβ aggregation contribute to the vascular degeneration and the CAA pathology, and these generate a positive feedback loop reinforcing SSAO/VAP-1 overexpression. Aβ aggregation itself also contributes to the SSAO/VAP-1 increase.
Paper: SSAO/VAP-1 in Cerebrovascular Disorders: A Potential Therapeutic Target for Stroke and Alzheimer’s Disease. Mercedes Unzeta, et al. Int J Mol Sci. 2021 Apr;22(7):3365. PMC8036996, F1
Pathway figure: Summary of the pathogenic mechanisms of SSAO/VAP-1 in exacerbating the progress of cerebral amyloid angiopathy (CAA)-AD
